SLC19A1 (solute carrier family 19 (folate transporter), member 1)
Signalling relations curated in SPIKE. Organism: Homo sapiens.

- Upstream: MYC activates (+) SLC19A1 by transcription regulation. MYC putative target genes [Zeller 2006, PMID 17093053]